Oit3 (MGI:MGI:1201782)
GO-CAM causal activity model. Organism: Mus musculus.

Annotated activities:
- Oit3 acts causally upstream of or within renal system process [mutant phenotype: PMID 22306318]